L-cysteine biosynthesis in Kluyveromyces lactis (strain ATCC 8585 / CBS 2359 / DSM 70799 / NBRC 1267 / NRRL Y-1140 / WM37) (Yeast) (Candida sphaerica)

Class: Amino-acid biosynthesis

Sub-pathway: L-cysteine from L-serine
Step 2 of 2: Homocysteine/cysteine synthase, gene MET17 (KLLA0D04037g), UniProt Q92441, EC 2.5.1.47, 2.5.1.49
  O-acetyl-L-homoserine + methanethiol = L-methionine + acetate + H(+) [RHEA:10048]
  O-acetyl-L-homoserine + hydrogen sulfide = L-homocysteine + acetate [RHEA:27822]
  O-acetyl-L-serine + hydrogen sulfide = L-cysteine + acetate [RHEA:14829]
  Cofactors: pyridoxal 5'-phosphate
  Location: Cytoplasm
  Evidence for the pathway: curator inference
